Atrazine
Danio rerio, Comparative Toxicogenomics Database, MeSH D001280

Atrazine results in increased expression of mRNA:
- a2m1, aaas, aar2, aars2, aatf, ACAP3, ace, acp7, actr8, acvr1ba, ACY3, adam23a, ADH1B, adi1, adipor2, ADNP, aga, agfg1a, ago2, agpat5, ahctf1, ahcy, aifm1, aifm4, AKR1A1, aldh9a1b, alkbh5, amdhd2, amt, anapc1, anapc5, ankdd1a, ankhb, ANKLE1, ankrd10a, ankrd28b, ankrd54, anln, anpepb.1, ap3b1a, ap4b1, ap5m1, APBA3, apoda.1, aqp7, aqr, arap1, arhgap28, ARHGEF10L, arhgef18a, arih1, arih2, arl14ep, arl6ip4, armc6, arpp21, arr3b, arrdc2, arrdc3a, asah1a, ascc1, asl, asz1, atg14, atg4b, atg5, atic, atl2, atl3, ATP6V0A1, atxn7l2b, aurka, aven, b3gat3, baz1a, bcas2, BEND2, bet1, bicra, blcap, bmi1a, bmpr1ba, bms1, brf1a, brf2, brms1la, brwd3, btaf1, btg3, bub3, bud13, bud23, bzw1a, C11ORF68, C15ORF39, C19ORF47, C19ORF67, C2ORF49, C9ORF78, CA4, cab39l, cacna2d2a, cad, calca, calcoco1b, cant1a, CAPN5, casd1, casp3a, casp9, cbx1a, ccdc102a, ccdc106b, vma22, ccdc138, ccdc171, ccdc172, ccdc174, ccdc61, ccdc86, ccnb1, ccnh, ccnk, ccnl1b, ccnp, cd276, cd2bp2, cd68, cdc14b, cdc25b, cdc27, cdca3, cdin1, cdk13, xtbd1, cdr2l, cdyl, cebpz, cecr2, cenpi, cenpk, cenpp, cep120, cep128, cep135, cep295, CEP55, cep85l, cep97, chchd4a (PMID 25929836)
- chd1, chd1l, chek2, chic1, chmp2bb, chrnd, CHST3, chsy1, CITED4, ckap2l, ckap5, cldn15a, clk2a, cmss1, cnot8, cnp, coa8, cog3, cog8, commd4, commd7, commd9, copz2, coq8aa, cox17, crls1, cryba1a, csnk1da, cst7, CSTB, cstf1, ctbp1, ctdp1, ctdspl2b, CTHRC1, ctnna1, ctu2, cwc15, cwc22, CXORF38, cyld, cyp17a1, cyp27c1, cyyr1, dap3, DAPL1, daxx, dazl, dcaf10, dcaf17, DCAF4, dcp1a, dcst2, ddb2, ddi2, ddit4, ddx10, ddx4, ddx41, ddx49, ddx51, ddx52, ddx55, ddx56, dennd6b, dgcr6, dhfr, DHRS11, dhx37, dhx40, dido1, dis3, dlg1a, dmbx1a, dna2, dnah6, dnajc10, dnajc17, dnajc19, dnajc9, DNM2, dnmt1, DNMT3B, dock11, dok7b, dpf2, dpt, dsg2.1, dtx3, dusp12, dusp4, dut, DVL3, dync2i2, eapp, ebna1bp2, ech1, echdc3, edem1, EEF1D, EHMT1, ehmt2, eif1ad, eif1axa, eif4ebp3, elf2b, elovl4b, elovl7a, elp2, en1a, entpd6, ephb2a, ephx1, epor, erap1a, ERC1, ercc2, erf, ero1a, eva1ab, exd2, exosc10, exosc4, exosc7, exosc8, exosc9, F, fam185a, fam193b, mims2, fam76b, tslig3a, fan1, fancc, fancg, fancl, fastkd2, FBP1, fbxl4, fbxo30a, fbxo32, fbxo38, FBXO6, fcf1, fetub, fgf1a, fgf23, fkbp8, fkrp, flad1 (PMID 25929836)
- flt4, FMN2, foxh1, foxp1b, fpr1, FRAT1, zgc:163022, fsip1, fstl1a, ftcd, fuom, furina, fxn, GALNT8, gapdh, gar1, gatd3, GBP5, gcat, gcfc2, gdap2, gemin2, gemin7, gfi1ab, gigyf2, gimapl, gins1, GIT2, GJB1, gkup, gldc, glipr2, GLMN, glmp, gng10, gnpnat1, gosr2, gpaa1, grhl2b, grm7, gsto1, gtf2h3, gtf3aa, gtf3c2, gtf3c4, gucy2d, guk1b, GVINP1, gyg2, GZMM, HABP4, hacd1, hacl1, hapln2, harbi1, haspin, haus2, haus4, haus6, hdac10, hdx, hel_dr5, helq, hes3, hey2, hinfp, hint2, hirip3, HLA-DOB, HMGB2, hmgb3b, hmox1a, hnmt, hnrnpca, hnrnpk, hoxb6a, hprt1, hsd17b10, HSD17B12, hus1, iah1, ice1, ifi27.2, ifrd2, ift56, ighm, ighmbp2, il10rb, il13ra1, il13ra2, il20, ilkap, imp3, incenp, ing3, inip, INO80D, ino80e, INSR, ints13, ints6l, ints8, ints9, ippk, irf2b, irf6, isg20l2, itgam.2, itgb5, itpkca, itpr2, jmjd6, josd2, kank1a, katnbl1, kdm2bb, KDM4A, kdm7aa, khk, si:ch211-185a18.2, KIAA0753, KIAA1328, kif11, kif20a, kif7, kin, KLHL10, kri1, l2hgdh, lamp2, larp1b, LAYN, lbh, LEP, lig1, llgl1, lman1, lman2, lman2la, lmcd1, lnx2a, loxl3b, lpar1, LPAR2, lratd2a, lrrc40, lrrcc1, lsg1, lsm14b, lsm3 (PMID 25929836)
- lsr, lto1, ltv1, lyve1b, maf1a, maip1, mak16, man2b1, manba, map7b, MAPK14, mapk6, mapkapk2a, mapre1a, MAPRE3, marc1, marchf7, mbd1b, mbl2, mcm3ap, mcm5, mcm7, mcoln1a, mcur1, med12, med16, med21, med30, med31, men1, mep1a.1, mepcea, mettl14, mettl16, mettl25, mettl5, mettl6, MFSD12, mfsd2aa, mfsd6a, mfsd8, mgst2, mier1a, mindy1, mis18a, mki67, mknk1, mknk2b, mlec, mlh1, MMRN1, MMRN2, mnx1, MOB1B, MON1B, morc2, mphosph10, mpl, mpv17, mpzl3, mrpl1, mrpl21, mrpl22, mrpl27, mrpl32, mrpl40, mrpl55, mrps16, mrps23, msh6, MT1F, mtf2, mtfr1, mthfd1b, mtm1, mtpap, mtrex, MUC21, mybbp1a, MYH2, mylipa, mynn, myo1b, myof, myoz2a, n4bp2, naa38, naalad2, naif1, nansa, nap1l4a, nasp, ncapd2, ncaph, ncbp2, ncdn, ndnl2, ndrg1a, ndufa1, ndufaf2, nedd1, nek7, nelfa, nelfcd, nfkbiab, nfkbie, nfkbiz, ngb, nipsnap2, nitr3a, nitr3b, nitr7b, nkapd1, NKD2, nln, nmrk2, nmur1a, noc3l, nol11, nol12, nol7, nol8, nol9, nolc1, nom1, nop53, npat, npl, npm1a, nppc, nsd2, nsmce1, nt5dc2, nudt17, nudt2, nudt8, nuf2, nufip1, nup155, nup188, nup35, nup37, nup42, NUP62, nusap1, nvl, nxf1b, nxnl2, odr4, ofd1 (PMID 25929836)
- olfml1, OR52W1, orc1, orc2, osbpl7, ostm1, OTULIN, ovca2, p2ry10, pa2g4a, paf1, pam16, pan2, paqr3a, pard3ab, parp11, parp2, pask, pax4, paxip1, pbrm1, pcca, PCDHA5, PCED1A, pcnt, pcsk5b, pde12, PDILT, pdlim2, pdlim5a, pepd, pex11b, pgghg, phf10, PHF7, PHLDB2, pias2, pigb, pigo, pigx, pik3r1, pim2, pithd1, pkmyt1, plcxd2, plekhm2, plk3, PLSCR1, plxdc2b, PMP2, pnpla7b, poc1b, poglut3, POGZ, pold3, poldip2, pole2, poli, polr1c, polr3a, polr3c, polr3f, pomt1, POMZP3, pon2, POU2F1, PPFIBP1, ppp1cb, ppp1r14aa, ppp1r3b, ppt2b, prdm4, prkab1b, prkrip1, prmt7, pros1, prpf38a, prpf38b, prpf4bb, PRR14L, PRR15L, prrg4, prss16, prxl2b, psmg2, pter, ptges2, ptgfr, ptpmt1, ptrhd1, pum3, pus7, PWP2, pxna, PYCR2, pycr3, pygl, rab27a, RAB35, rab3da, rac1a, rad18, rad51ap1, rangrf, rapgef2b, rars1, rars2, rasl11b, rbm26, rbm38, rbm48, rbp7b, rbpja, rbpms2b, rcl1, reep6, retsat.2, rev1, rfc1, rfc4, rfesd, rfng, rftn2, rfx3, rgl1, rgl3b, rgs14a, rif1, riok2, riox1, ripk2, ripor3, rnaseh2b, rnf146, rnf2, rnf26, rock2a, rpain, rpap3, rph3aa, rpl8, rplp0, rplp2a, rpp30, rps6ka1, rps6kb1b, rpusd1, rragca, rrn3, rrp36 (PMID 25929836)
- rrp9, rsl1d1, rspry1, rtel1, RTL9, rtn4a, saal1, samtor, sar1ab, scamp2, scube2, scyl3, sdad1, sdc4, sdccag8, sdr16c5b, sec14l1, sec23b, sec61b, selenbp1, selp, SENP3, senp5, senp7b, septin6, septin7a, serinc2, sesn2, sestd1, setd4, setd9, setdb1a, setx, sft2d3, sh3rf1, shroom4, shtn1, SIAH2, sinhcafl, sipa1l3, siva1, ska2, skp2, slbp, slc10a4, slc10a7, SLC16A12, slc22a13a, SLC22A7, slc25a3b, SLC25A38, slc25a39, slc26a6l1, slc2a10, slc31a1, slc35b2, slc35d3, slc35f2, slc38a6, slc39a7, SLC48A1, slc52a3-1, slc6a13, slc7a11, slf2, slx4, slx4ip, smarcad1a, smc5, smchd1, smcr8b, ppp4r3a, smg8, smim14, smn1, smug1, SNAP23, snapc3, snrpa, snrpd3, snx15, snx9a, sp1, sparc, spina, spire1a, spout1, sprtn, spsb4a, sptlc1, sptssa, srd5a3, srek1ip1, srfbp1, srsf7b, ssr3, st14, stard10, stk17a, stk31, stn1, stx4, sufu, sugt1, SULT1C2, SULT2B1, sun1b, susd3, svila, swi5, swt1, SYNGR2, tab2, taf1b, tamm41, tbc1d14, tbc1d16, tbp, tbpl1, tbpl2, tbx5a, tcea3, TCF7L1, llcp, tent2, terf2ip, tesk1a, tex2, tfdp1b, tgds, TGM7, thap1, thap4, LOC137491471, thbs4b, thg1l, thoc6, thoc7, thumpd2, thumpd3, tia1, timm13, timm21, timmdc1, tinf2, tiprl, tlcd2, TLE3, TLE4, TLK1 (PMID 25929836)
- tmco1, tmed2, tmem102, tmem106c, tmem120b, tmem144a, tmem167b, tmem18, tmem184bb.1, tmem192, tmem208, tmem232, tmem255b, tmem54b, tmem72, TMEM79, tmpoa, tmprss4a, tnfaip1, tnnt2e, tnpo2a, top1b, top1mt, top2a, topbp1, tox4a, tp53bp2a, tp73, tpx2, ift54, traf7, TRAPPC6A, TRIM28, trim35-27, btr21, trim47, TRIM50, trim71, triobpb, trip10a, trmt2a, trmt44, trmt6, trmt9b, TRPC4AP, trpm4a, trpm7, trpt1, trub2, tsg101a, tshba, tsn, tsnaxip1, tspan14, tspan15, TSPYL1, tsr1, tsr2, tsr3, tstd1, TTC31, ttf2, tti2, ttll12, ttll4, ttn.1, ttyh2, TUBA8, tubgcp2, tubgcp3, tvp23b, twnk, twsg1a, txndc5, tysnd1, tyw5, uba1, ube2a, ube2c, UBE2G1, ube2g2, ube2r2, ubn2a, ubxn7, UCK2, ufl1, uhrf1, ulk1b, unc119b, uprt, usb1, usp16, usp30, usp37, UTP14C, utp23, utp6, uvssa, uxt, vamp3, vamp5, vars2, vgll3, vipas39, vps9d1, vrk3, vtg1, vtg4, vtg5, wdr36, wdr4, wdr46, wdr62, wdr7, wdr74, wdr75, wdr76, wee2, wrap53, wrn, wwc3, xaf1, XKR8, xpc, xpo1b, xpo4, xrcc1, xrcc3, xrcc4, xrn1, yars2, yif1a, yju2b, yme1l1b, yod1, zar1, zar1l, zbed4, zbtb22b, zbtb49, zbtb8a, zc3h7a, ZC3HAV1, zc3hc1, zcchc7, zcchc8, zcchc9, zdhhc18a, ZFAND2B, ZFAND5 (PMID 25929836)
- zfp64, zfpl1, zfyve28, zhx3b, zmat5, chlsn, zmym2, zbtb35, znf143b, ZNF169, ZNF22, znf277, ZNF3, ZNF300, znf711, ZNF784, ZNF814, znhit6, znrf2b, ZP1, ZP2, zp3, ZP4, ZPLD1, zpr1, zranb2, zup1, zwilch, zyg11 (PMID 25929836)
- abcc4, ANTXR2, avp, brca2, btr16, cant1a, ccdc85al, chrnb3b, dcst1, dhrs13a.2, dnmt3bb.3, dph6, dusp2, efhb, ERMAP, fam133b, fut7, gda, gjb1a, glo1, gpsm2, hbbe3, ifit15, igfbp1b, ighv5-4, il12a, kcnj1a.1, lhb, lmx1a, mad2l2, med10, mgp, mhc1ufa, mylk4b, myripb, nitr1m, npffl, npm2b, ponzr6, psmg3, sik2b, slc15a2, sncga, stag2a, taar14i, tmem170b, tmigd1, togaram1, tpd52l1, tpm3, trim35-19, yipf4, zp3.1 (PMID 23358194)
- crhbp, cyp19a1a, cyp1b1, hpgd, star, vip (PMID 26891955)
- cat, gpx1a, sod1, sod2, ucp2 (PMID 20036412)
- npy, spats2, srd5a2b (PMID 27413107)
- bcl2a, il1b (PMID 20153439)
- CASKIN2, itm2cb (PMID 32737625)
- cyp19a1a (PMID 18461179)

Atrazine results in decreased expression of mRNA:
- abca5, abcd2, ABHD17A, abhd2a, abi1a, ABI3BP, ablim1a, ablim2, ablim3, abr, acadvl, acbd7, acsl6, ADAM33, ADARB1, ADCY1, ADCY3, adcy7, adcyap1a, ADCYAP1R1, adgrg11, adgrv1, adra2a, adra2b, AGAP9, ago3a, ago4, agrp, ahcyl1, ak1, akap11, akr1b1.1, alas2, aldh1a3, ammecr1, ank3b, ankfn1a, ankrd11, anks1b, ano3, ap2a1, ap3b2, apba1b, APLNR, aplp2, appa, aqp8a.1, arg2, arglu1a, arhgap35b, arhgdig, arhgef2b, arid4a, arl6ip5a, armc1, arnt2, arrb1, arrb2b, unm_sa1614, asb6, ASCL1, asrgl1, ATCAY, atoh7, atp1b2a, atp5if1a, atp6v0ca, atp6v1d, ATP6V1E1, atp8a1, atrnl1b, atxn1b, atxn2, bach2b, baz2a, bcat1, bckdhb, bcl6aa, bcl9, bcl9l, bcor, bcr, braf, brd4, brinp1, brsk1b, bsx, btf3, C11ORF87, C12ORF56, c1ql1, C1QL3, cbln9, C21ORF58, C21ORF91, C22ORF23, C2ORF69, C3ORF70, c4b, C6ORF58, CABP5, CACNA1B, cacna1g, cacna1ia, CACNB2, cacnb3a, CACNG8, CADM1, CADPS, calb1, calb2b, CALCB, calcr, camk2a, CAMK2B, camsap3, camta2, capn1, caps2, carhsp1, CARTPT, caska, caskin1, caspa, cavin4b, cblb, cblc, cbln1, CBLN2, cbln4, cbx4, ccdc39, ccdc85a, ccdc88b, ccka, ccs, cd59a, cd99l2, cdc42bpaa, cdip1, cdk20, cdk5r2a, cdon, cep170aa, cep170ab, cers6, cfap300, ch25h, chchd2, chd2 (PMID 25929836)
- chd3, chd6, chd9, chgb, chrm3a, CHRM4, chrna4b, chrna5, chrna7a, chrnb3b, chrne, chrng, chst7, cicb, CIPC, clcn6, CLDN4, cldn8.1, clec14a, clip2, clip3, clstn2a, CLTC, cmtm4, cnot10, cntn3a.2, cntnap5l, COLGALT1, comta, corin, cpe, cpeb2, cpeb4a, cplx1, CPLX2, cpne2, cpne5b, cpne7, cpne8, cpt1aa, cratb, CREBBP, CRH, crtap, cryaba, csmd1a, csrnp2, CTNND2, ctsf, ctxn2, ctxn3, cul4b, cux2b, cxcl11.7, cxcl12a, cyb561, cyp19a1a, cyp1b1, CYP27A1, daam1a, dab2ipb, dazap2, dbn1, hsd17b4, dcakd, dcdc2, dcdc2b, dchs1b, dctn4, ddhd1b, ddrgk1, ddx6, def8, dennd1a, dennd5a, dgcr2, dgkb, dgkd, dgkh, DGKZ, dhcr7, dhrs13a.3, dhx57, dip2ba, dipk1c, DLGAP1, dlgap2a, dlx1a, dlx2a, dlx2b, dnaja2a, dnajb14, DNAJB9, DNM1, DNMT3A, dop1b, DPYSL2, dpysl3, drc11, drc3, DRD2, DSPP, dst, dusp3b, dvl1b, dync1h1, dync1i2a, dyrk1aa, dyrk1b, dzank1, dzip1, ece2b, ecm2, eef1a2, efcab6, efna5b, efnb3b, egr2b, eif4g2b, eif4h, elmod2, elovl5, elovl6, emc2, emd, eml5, enc1, endog, enpp6, EP300, epb41b, epd, epg5, epha4b, unm_sa34860, ephx4, eps8l3b, ercc3, erich3, esm1, etf1b, ets2, ETV3, exoc6b, f2r, f9a, fabp3, fam120a, fam120c, FAM131B (PMID 25929836)
- fam135b, fam168b, fam171a2a, fam234b, FAM78B, fat3a, fbxl7, FCN1, fem1c, fezf2, fgf12a, fgfr2, fgfr3, fhad1, fhit, fktn, fli1, fndc3a, fndc5b, fosb, FOXC1, foxd2, foxj1a, foxn3, fras1, fryl, fsd1, fsta, fyna, fzd10, gabarapl2, gabra2a, gabrg2, gabrg3, GABRQ, gabrr1, gad1b, gadd45ga, gal3st4, galnt1, GALR2, gapvd1, gatad1, gdpd1, gfod1, GFRA1, gfus.1, ggctb, gid8a, gja4, GJA5, GJD2, glceb, GLG1, gli2a, glrba, glsb, gna11a, gnai1, gnas, gng3, golga2, golgb1, gpc1b, gpr12, GPR155, gpr27, gpr45, gramd4a, gria1b, gria3b, GRIN1, GRIN2A, grin2ba, GRIN2D, GRM2, grm3, GRM5, tle3b, gsg1l, gsx1, gucy2ca, hapln1a, hapln1b, HBE1, HBZ, hcfc1a, hcn2b, hdhd5, hecw1b, hes1, HES5, hes6, HFE, hip1, hipk2, hist2h2l, hivep2a, hk1, HLA-DMA, HLF, hmgb1a, hmgcs1, hnrnpd, hnrnpub, LOC100334962, hs3st2, hs3st4, hs6st1a, hsbp1b, hsd17b7, HSPA1A, hspa4l, hspa8, htr1aa, HTR2C, htr4, htt, ibtk, id1, ier2a, IFI44, il12ba, il1rap, neff1, insig1, IRS4, isl1a, itga6a, ITGAL, itgb4, itpr3, JAGN1, jakmip2, jarid2a, JAZF1, jpt1a, kank2, kat6a, kaznb, kcna1a, LOC100537815, kcnab2a, kcnc4, kcnd1, kcnd2, kcnh1a, kcnh3, KCNIP1, kcnj11 (PMID 25929836)
- KCNJ12, kcnk1a, KCNK2, kcnk9, kcnq3, KCNQ5, kctd15b, kctd4, kdr, khdrbs2, kiaa0232, KIAA1217, kif1aa, kif21a, kif26ba, KIF3C, kifc3, KIRREL3, klf13, KLK14, kmt2e, krt15, krt17, L1CAM, lamb1a, lamc3, larp1, cers2a, lck, lclat1, lcorl, ldb1b, ldha, ldlrad2, letm2, lgalsla, lhx5, lin7b, lix1l, lmo4la, LOXL2, lpin1a, lrp8, lrrc24, lrriq1, LYG1, LYPD1, lypla2, lyst, mab21l1, macf1a, madd, MAF, magi1b, magi3a, maoa, map2, map2k1, map2k5, map3k10, map3k14b, map3k2, map3k5, map3k7cl, MAP7D1, mapk13, marchf8, mark4b, MAZ, mea1, mecp2, MED13, mef2b, mef2ca, megf10, megf11, meis2b, metap2b, mfge8b, MGAT3, mgst1.1, MIF4GD, mllt1a, MOB2, mogat2, mon2, mpi, mrps18a, msmo1, msrb2, mtmr3, mtx2, MUC2, mvb12ba, MVD, mxd1, mycbp2, myh7, myh9a, myo5aa, LOC100536537, naa60, NAMPT, nanos1, nav3, ncam1a, ncam1b, nckap1, nckap1l, ncoa1, ncoa3, ncoa5, ncoa6, ncor1, ncor2, ncstn, ndufb2, NECTIN2, NEFH, neflb, nefmb, neto1, nfia, nfic, nfixa, nfu1, NGFR, nhsl1b, nkain2, NKAIN3, nkx2-1, nkx2.2a, NLGN3, nlrx1, nmnat3, nmu, NOL4, nop56, npas1, npnta, NPR1, npr3, nr3c1, nrp1a, nrsn1, NRXN2, nsd3, NSG1, nsun5, ntn1b (PMID 25929836)
- nts, nudt3a, nup160, nup214, nxph1, obscna, oclna, odad2, ogdha, ogdhl, olig1, olig2, osgin2, otpb, pabpn1, pacs2, palm1a, palm2akap2, panx1a, paqr9, PARP12, PAX2, PAX7, pbx4, pcxb, pcdh1b, pcdh17, pcdh19, PCDHA8, PCDHGA12, pcloa, PCOLCE2, pde10a, pde11a, pde1a, pde4ca, pde4dip, pde8b, pde9aa, pdhb, pdk1, PDLIM3, pdlim4, pdxp, pemt, penkb, per1a, per2, per3, PEX5L, pfkfb2a, PFKL, PFKP, pgbd5, phactr4b, phka2, pias1a, PICALM, pick1, pid1, pif1, pih1d2, pik3r6a, pim1, pip5kl1, pitx2, plcb2, plcl1, zgc:112023, pld1a, plekha5, plekho2, plp1a, plpp7a, plxna3, pnck, pnocb, polg, polr2b, polr3d, pomca, porcn, pou3f2b, POU3F3, ppcs, ppm1bb, PPM1B, ppm1e, PPM1L, PPP1R13B, PPP1R9B, praf2, prdm10, prdm12a, PRDM8, prickle1a, prkar1aa, prkcaa, prkd1, PRKG1, prkg2, prlh, prnpa, prrc2b, prrg1, prss12, PRSS21, prss23, prx, psmb10, psmb8a, ptgdsb.1, ptger3, PTPRD, ptprna, ptprn2, ptprsa, ptprub, ptprz1a, ptrh2, pttg1ipb, pum1, purg, PVALB, pxylp1, pycr1a, PYGM, pyya, QDPR, QKI, rab11ba, rab11fip4a, rab19, RAB42, rab8b, ralaa, ralgapa1, ralgapa2, ralgdsa, raly, ralyla, ranbp3a, rap1gapa, rasal1a, rassf4a, rassf5, RASSF7, rbm14b, RBM33, rbm41 (PMID 25929836)
- rdh8a, reep1, reln, rerg, rergla, rev3l, rgs12b, rgs17, rhag, RHOB, RHOBTB2, rictorb, rimbp2b, rims1b, rims4, rln3a, RNASEK, rnf182, rnf19b, robo2, ropn1l, RPE65, rpl24, rps19, rras2, rsph3, rsph9, rtn3, ruvbl2, rxfp1, rxfp3, ryr1a, s100b, sacm1lb, sall3a, samd12, sarm1, sat1b, sbf2, sc5d, scaf8, scn1ba, SCN4B, scn8aa, scube3, sdcbp2, sdhb, sdhdb, SDK2, sec31a, selenou1a, selenos, SEMA3A, sema3b, sema3c, sema3e, SEMA4B, sema5ba, sema7a, septin12, serf2b, serp1, serpina10b, sertm1, sf3b1, sfpq, sfrp5, sgtb, sh3bgrl, sh3bp5b, sh3gl2a, sh3glb2b, sh3pxd2aa, shank1, shank2b, shank3b, shha, shisal1b, sipa1l2b, sirt1, six3b, slc12a6, slc13a4, slc15a4, slc17a6b, slc17a8, slc18a3b, slc1a4, slc1a6, slc24a3, slc25a34, slc27a4, slc29a2, slc2a13b, slc35f1, slc35f4, slc3a2a, slc44a5a, slc4a1a, slc4a4a, slc6a9, SLC8A1, slc8a3, slco3a1a, sltm, smarca2, smarca4a, snx12, snx16, snx27b, socs5a, sorbs1, SORBS2, sorcs3a, sorl1, SOX1, sox10, sox21a, sox3, sp9, spag1a, spag6, spata6, specc1, spega, spire2, spns2, spock3, SPON1, spra, sprn, srcin1a, srebf2, srgap1a, srgap3, srpk2, SRSF5, ssh2a, st6galnac5b, st8sia1, st8sia4, st8sia6, stc1, stim1b, stk25b, stmn2b, stmn4, strn4, stx12, stx1a (PMID 25929836)
- STXBP5, stxbp6, sult4a1, sult6b1, supt16h, sv2ca, syndig1, syne1b, synj2bp, synm, syt14a, syt16, SYT9, TAAR1, tac1, TAGLN3, tanc2a, tap2a, tax1bp1b, tbc1d30, TCAF1, tcf12, tcf20, TCF3, tead3a, tead4, tecpr2, tenm1, tenm3, tfap2b, tgfb2, th, them6, thraa, thsd4, tiam1a, timp2a, tlcd1, tlcd4a, tle2a, tmem121b, tmem164, TMEM179, tmem38a, tmem63c, tmem87b, tmem9, TMSB10, TMSB4Y, tncb, tnfaip3, tnfaip8l3, tnfrsf21, tnikb, TNK2, tox, tpd52l1, tph2, tpm1, tpm3, tprb, TPRXL, trappc2, trim65, trim66, TRIO, trpm3, tsc22d1, tspan13b, tspan17, ttc7b, ttll11, tuba1a, tuba1b, tubb2, tubb2b, TUBB4A, ube2e2, ubr1, ubtf, ugt8, unk, upf1, usp24, usp36, usp46, usp47, uts2r1, kdm6a, vamp1a, vat1l, vax2, vdra, vegfd, VGLL2, vim, vps37d, vwa5a, vwc2, vwc2l, wbp11, wdr11, wdr37, wdr45b, whamm, wipi1, wnk1b, wnt7ba, wnt8a, WSCD1, wwp2, xkr4, xkr5a, xkr7b, yjefn3, ywhae1, ZBED1, zbtb25, zbtb47b, zc3h18, ZDHHC12, zic1, zic4, znf148, ZNF207, ZNF214, ZNF292, ZNF384, znf512b, znf536, ZNF644, znf827, znf865 (PMID 25929836)
- ADRA1B, c6.2, cdk6, col28a1a, crfb12, dgkg, dmrt1, FAT1, kmt2d, lama1, lamb4, myo3b, rxfp2a, slc6a11a, fyrd1 (PMID 23358194)
- dre-mir-216b, mir10a, mir10c, mir10d, mir153c, mir16a, mir16b, mir18a, mir18b, mir217-1, mir218b, mir30e-2 (PMID 27046698)
- adam8a, apom, ddc, dio2, hsd11b2, igf2a, mc2r, slc2a9l1, thraa (PMID 27413107)
- bcl2a (PMID 20036412)
- cyp26b1 (PMID 32737625)

Atrazine affects the expression of mRNA:
- adgrl3.1, amy2a, anxa1a, arhgef7b, atad5a, aurkb, CASKIN2, cd22, chd7, clcn2a, CLDN6, cnrip1b, dhrs12, DTNB, ELAPOR2, erbb4a, FAAH2, fabp7a, gabpb2a, gbp1, gch1, gpr17, irx1a, KMT2B, lmnb1, lmo7b, lpcat1, mark1, pde3b, pde6ha, phc2b, PNP, psmb9a, rb1, RBP1, rdh12, SH3BP5L, sh3gl3b, slc16a3b, slc25a42, smarcc1a, spen, STAG1, stimate, stmn1a, susd6, tafazzin, tasorb, tfdp2, thsd7bb, TJP2, tmem106bb, ttf1.1, WIZ, xylt1, zic2a, cyria, znf451, ZNF729 (PMID 25929836)
- acy1, aqp1a.1, atp1b1a, aup1, b3gat3, btk, ccdc39, cdk5, cfh, cpm, dbt, dlx2a, dop1b, epx, f10, fam43b, gpt, gsx2, HBE1, hdc, hif1al, hsd11b2, ifi44f5, igfbp7, kmo, mpp1, pdia6, prdx3, psd3l, rpp21, slc5a1, znf385b (PMID 32737625)

Atrazine results in increased expression of protein:
- cyp17a1, glo1, tpd52l1 (PMID 23358194)

Atrazine results in increased activity of protein:
- cat (PMID 20036412)
- nr5a1b (PMID 18461179)

Atrazine affects the activity of protein:
- cat (PMID 21114466)

Interactions in context:
- [Caffeine co-treated with imidacloprid co-treated with 2-hydroxyatrazine co-treated with hexazinone co-treated with tebuthiuron co-treated with Atrazine co-treated with Diuron co-treated with Estriol co-treated with bisphenol A] results in increased expression of CAT mRNA (PMID 29960196)
- [Caffeine co-treated with imidacloprid co-treated with 2-hydroxyatrazine co-treated with hexazinone co-treated with tebuthiuron co-treated with Atrazine co-treated with Diuron co-treated with Estriol co-treated with bisphenol A] results in increased expression of CYP19A1B mRNA (PMID 29960196)
- [Caffeine co-treated with imidacloprid co-treated with 2-hydroxyatrazine co-treated with hexazinone co-treated with tebuthiuron co-treated with Atrazine co-treated with Diuron co-treated with Estriol co-treated with bisphenol A] results in increased expression of CYP1A mRNA (PMID 29960196)

Effects on cell and tissue processes:
- Atrazine results in decreased cellular metabolic process, in Hepatocytes, Cell Line (PMID 35608517)
- Acetylcysteine inhibits the reaction [[[Atrazine affects cellular response to chemical stimulus] which results in decreased metabolism of Tretinoin] which results in increased abundance of Tretinoin], in Hepatocytes, Cell Line, Intracellular Space (PMID 35608517)
- Atrazine affects cellular response to chemical stimulus, in Hepatocytes, Cell Line, Intracellular Space (PMID 35608517)
- [Atrazine affects cellular response to chemical stimulus] which affects the metabolism of Tretinoin, in Hepatocytes, Cell Line, Intracellular Space (PMID 35608517)
- [[Atrazine affects cellular response to chemical stimulus] which affects the metabolism of Tretinoin] which results in decreased abundance of Alitretinoin, in Hepatocytes, Cell Line, Intracellular Space (PMID 35608517)
- [Atrazine affects cellular response to chemical stimulus] which results in decreased metabolism of Tretinoin, in Hepatocytes, Cell Line, Intracellular Space (PMID 35608517)
- [[Atrazine affects cellular response to chemical stimulus] which results in decreased metabolism of Tretinoin] which results in increased abundance of Tretinoin, in Hepatocytes, Cell Line, Intracellular Space (PMID 35608517)
- [Atrazine affects cellular response to chemical stimulus] which results in increased abundance of Tretinoin, in Hepatocytes, Cell Line, Intracellular Space (PMID 35608517)
- Atrazine results in increased cellular response to DNA damage stimulus, in Fibroblasts, Cell Line (PMID 28111253)
- Atrazine affects DNA biosynthetic process, in Fibroblasts, Cell Line (PMID 28111253)
- Atrazine results in increased DNA catabolic process, endonucleolytic, in Liver (PMID 21114466)
- Atrazine affects locomotion involved in locomotory behavior (PMID 32737625)
- Atrazine affects ovarian follicle development, in Ovarian Follicle (PMID 26891955)
- Atrazine results in decreased oviposition (PMID 26891955)
- Atrazine affects peroxidase activity, in Body Regions (PMID 21114466)
- Atrazine results in increased positive regulation of progesterone biosynthetic process, in Ovary (PMID 26891955)
- Atrazine results in decreased serotonin catabolic process, in Brain (PMID 25929836)
- Atrazine affects superoxide dismutase activity, in Body Regions (PMID 21114466)
